A KEGG ortholog group

## Diseases
  Oocyte/zygote/embryo maturation arrest (H01897)

## Functional classification
  KEGG Orthology (KO) > Brite Hierarchies > Protein families: genetic information processing > Membrane trafficking
  Membrane trafficking > Exocytosis > Calcium ion-dependent exocytosis > Acrosomal exocytosis proteins

This ortholog is zona pellucida sperm-binding protein 3.
KEGG ortholog K19928
Symbol: ZP3

## Genes in model organisms
  Homo sapiens (human): ZP3
  Mus musculus (house mouse): Zp3
  Rattus norvegicus (rat): Zp3
  Danio rerio (zebrafish): zp3e, zp3.1, zp3a.1, zp3a.2

## References
  Bansal P et al. Functional activity of human ZP3 primary sperm receptor resides toward its C-terminus. Biol Reprod 81:7-15 (2009) PMID:19246320
